Glycan: Tetraacylated phosphatidyl-myo-inositol tetramannoside
KEGG glycan G13111
Also called: Ac2PIM4; (Man)4 (acyl)2 (Ino-P)1

Properties:
* Composition: (Man)4 (acyl)2 (Ino-P)1

Pathways:
* Lipoarabinomannan (LAM) biosynthesis (map00571)

References:
* Guerin ME et al. Molecular basis of phosphatidyl-myo-inositol mannoside biosynthesis and regulation in mycobacteria. J Biol Chem 285:33577-83 (2010) PMID:20801880
